Biosynthesis of alboverticillin in Streptomyces griseocarneus

Organism: Streptomyces griseocarneus (NCBI taxon 51201)
Biosynthetic class: ribosomal, RiPP
Locus: CP071595.1, positions 6818977-6822202
Annotation: completeness unknown, quality questionable.

Compounds
- alboverticillin

Genes, in cluster order
- J3S04_30220 (QSY49196.1): hypothetical protein
- J3S04_30225 (QSY49197.1): hypothetical protein. predicted role: biosynthetic, additional; domains Asn_synthase
- J3S04_30230 (QSY49198.1): ABC transporter ATP-binding protein. predicted role: transport

References: doi:10.1021/acs.jnatprod.2c00065